MetaCyc pathway class: Spermine and Spermidine Degradation

ModelSEED biochemistry holds 13 reactions in this class.

Broader classes: Amine and Polyamine Degradation; Degradation/Utilization/Assimilation

Pathways whose reactions all fall in this class (3):
- spermine and spermidine degradation I (7 reactions)
- spermine and spermidine degradation II (5 reactions)
- spermine and spermidine degradation III (2 reactions)